Reaction: an oxidized adrenodoxin (MNXM1195) + pregnenolone (MNXM735193) + 4-methylpentanal (MNXM992) + H2O (WATER) = Cholesterol (MNXM726123) + O2 (MNXM735438) + a reduced  adrenodoxin (MNXM804)
Not balanced or not checked.
Compounds:
- an oxidized adrenodoxin (MNXM1195; metacycM:Oxidized-adrenal-ferredoxins), Fe2S2*8, charge 2, SMILES [*][*][Fe+3]1([*][*])[S-2][Fe+3]([*][*])([*][*])[S-2]1
- pregnenolone (MNXM735193; chebi:16581), C21H32O2, charge 0, SMILES CC(=O)[C@H]1CC[C@H]2[C@@H]3CC=C4C[C@@H](O)CC[C@]4(C)[C@H]3CC[C@]12C
- 4-methylpentanal (MNXM992; chebi:17998), C6H12O, charge 0, SMILES CC(C)CCC=O
- H2O (WATER; mnx:WATER), H2O, charge 0, SMILES [H]O[H]
- Cholesterol (MNXM726123; sabiorkM:1964), C27H46O, charge 0, SMILES CC(C)CCC[C@@H](C)[C@H]1CC[C@H]2[C@@H]3CC=C4C[C@@H](O)CC[C@]4(C)[C@H]3CC[C@]12C
- O2 (MNXM735438; chebi:15379), O2, charge 0, SMILES O=O
- a reduced  adrenodoxin (MNXM804; metacycM:Reduced-adrenal-ferredoxins), Fe2S2*8, charge 1, SMILES [*][*][Fe+2]1([*][*])[S-2][Fe+3]([*][*])([*][*])[S-2]1

The same reaction in each source database:
- SABIO-RK: O2 + Cholesterol + Reduced adrenal ferredoxin = H2O + Oxidized adrenal ferredoxin + 4-Methylpentanal + Pregnenolone

Names: cholesterol monooxygenase (side-chain-cleaving)
EC numbers: 1.14.15.6 (cholesterol monooxygenase (side-chain-cleaving))
Source identifiers: SABIO-RK 2614
MetaNetX MNXR151514
